Organism: Vibrio harveyi (Beneckea harveyi)

Sub-pathway: 2-hydroxy-3-oxobutyl phosphate from D-ribulose 5-phosphate
Step 1 of 1: 3,4-dihydroxy-2-butanone 4-phosphate synthase, gene ribB, UniProt P16448, EC 4.1.99.12
  D-ribulose 5-phosphate = (2S)-2-hydroxy-3-oxobutyl phosphate + formate + H(+) [RHEA:18457]
  Cofactors: Mg(2+), Mn(2+)
  Evidence for the pathway: by sequence model

Pathway: riboflavin biosynthesis (cofactor biosynthesis) in Vibrio harveyi (Beneckea harveyi).
